2-amino-3-hydroxy-2-hydroxymethylpropyl 3-acetylbetulinoate
Homo sapiens, Comparative Toxicogenomics Database, MeSH C000599178

2-amino-3-hydroxy-2-hydroxymethylpropyl 3-acetylbetulinoate analog results in increased activity of protein:
- CASP3, CASP8, CASP9 (PMID 26772157)

2-amino-3-hydroxy-2-hydroxymethylpropyl 3-acetylbetulinoate results in increased activity of protein:
- CASP3, CASP8, CASP9 (PMID 26772157)

Effects on cell and tissue processes:
- 2-amino-3-hydroxy-2-hydroxymethylpropyl 3-acetylbetulinoate results in increased cell death, in Skin, Cell Line, Tumor (PMID 26772157)
